# Zinc fingers DBF-type
Organism: Homo sapiens
Source: HGNC, mainclass

Members (3):
1. DBF4, DBF4B, ZDBF2